Pathway figure: Threonine synthesis pathway from aspartate in E
Paper: Determination of key enzymes for threonine synthesis through in vitro metabolic pathway analysis. Yanfei Zhang, et al. Microb Cell Fact. 2015;14:86. PMC4465468, F1
Candidate Homo sapiens genes, from OCR of the figure and alias matching: METTL2B, THRB, THRA, WDTC1

Caption: Threonine synthesis pathway from aspartate in E. coli. The reactions are catalyzed by aspartate kinase (ThrA, MetL, LysC), aspartate semialdehyde dehydrogenase (Asd), homoserine dehydrogenase (ThrA), homoserine kinase (ThrB) and threonine synthase (ThrC). ASA aspartic β-semialdehyde, aspartyl-P β-aspartyl phosphate.
